MNXR170160: prenylcysteine oxidase

Reaction: a polyprenal + H2O2 + L-cysteine = an S-polyprenyl-L-cysteine + O2 + H2O
Not balanced or not checked.
Compounds:
- a polyprenal (MNXM1088864; rheaP:13675)
- H2O2 (MNXM732620; chebi:16240), H2O2, charge 0, SMILES [H]OO[H]
- L-cysteine (MNXM738068; chebi:35235), C3H7NO2S, charge 0, SMILES [NH3+][C@@H](CS)C(=O)[O-]
- an S-polyprenyl-L-cysteine (MNXM1088865; rheaP:13676)
- O2 (MNXM735438; chebi:15379), O2, charge 0, SMILES O=O
- H2O (WATER; mnx:WATER), H2O, charge 0, SMILES [H]O[H]
EC numbers: 1.8.3.5 (prenylcysteine oxidase)

The same reaction in each source database:
- Rhea 53892: an S-polyprenyl-L-cysteine + O2 + H2O = a polyprenal + L-cysteine + H2O2
